Organism: Homo sapiens
Source: CollecTRI
Content: signed transcription factor to target gene interactions collected from curated and text-mined resources

Activated targets (1):
- JUN (Jun proto-oncogene, AP-1 transcription factor subunit): GOA; PMID 23077300

Transcription factor: TRIM15 (tripartite motif containing 15)
